MNXR116426: lycopene beta-cyclase

Reaction: rhodopin (MNXM1338) = 1'-hydroxy-gamma-carotene (MNXM5397)
Mass and charge balanced.
EC numbers: 5.5.1.19 (lycopene beta-cyclase)

The same reaction in each source database:
- MetaCyc RXN-10644: rhodopin => 1'-hydroxy-gamma-carotene
- ModelSEED rxn42260: Rhodopin = 1'-Hydroxy-gamma-carotene
